Lipc, lipase, hepatic (Mus musculus)
====================================

Lipid-related gene in the LIPID MAPS Proteome Database (LMP000191). Gene ID 15450. UniProt P27656.

Synonyms: AI256194; HL; Hpl
Alternate names: hepatic triacylglycerol lipase; hepatic lipase; lipase member C
Map Location: 9 D 9 39.57 cM
EC Number: 3.1.1.3
Catalytic Activity: Triacylglycerol + H(2)O = diacylglycerol + a carboxylate.
Function: Hepatic lipase has the capacity to catalyze hydrolysis of phospholipids, mono-, di-, and triglycerides, and acyl-CoA thioesters. It is an important enzyme in HDL metabolism. Hepatic lipase binds heparin.
Similarity: Belongs to the AB hydrolase superfamily. Lipase family. {ECO:0000305}.
Similarity: Contains 1 PLAT domain. {ECO:0000255 PROSITE- ProRule:PRU00152}.
Subcellular Location: Secreted.
KEGG pathways: Glycerolipid metabolism
GO function: heparin binding (IEA); lipase activity (IDA); triglyceride lipase activity (IEA)
GO process: cholesterol homeostasis (IGI); cholesterol metabolic process (IGI); cholesterol transport (IMP); fatty acid biosynthetic process (IEA); high-density lipoprotein particle remodeling (IEA); low-density lipoprotein particle remodeling (IEA); triglyceride catabolic process (IEA); triglyceride homeostasis (IEA); very-low-density lipoprotein particle remodeling (IEA)
GO component: extracellular space (IDA); high-density lipoprotein particle (IEA)
Domains: Alpha/Beta hydrolase fold; Hepatic lipase; Lipase, N-terminal; Lipase/lipooxygenase, PLAT/LH2; Lipoprotein_lipase_LIPH; PLAT/LH2 domain; Triacylglycerol lipase family